DUMP biosynthesis in Acidithiobacillus ferrooxidans (strain ATCC 23270 / DSM 14882 / CIP 104768 / NCIMB 8455) (Ferrobacillus ferrooxidans (strain ATCC 23270))

Class: Pyrimidine metabolism

Sub-pathway: dUMP from dCTP (dUTP route)
Step 1 of 2: dCTP deaminase, gene dcd (AFE_2660), UniProt B7J7X4, EC 3.5.4.13
  dCTP + H2O + H(+) = dUTP + NH4(+) [RHEA:22680]
  Function: Catalyzes the deamination of dCTP to dUTP.
  Evidence for the pathway: by sequence model
